Pathway figure: Chemosensitivity of IDH1-mutated gliomas due to an impairment in PARP1-mediated DNA repair
Paper: Chemosensitivity of IDH1-mutated gliomas due to an impairment in PARP1-mediated DNA repair. Yanxin Lu, et al. Cancer Res. ;77(7):1709-1718. PMC5380481, F6

Caption: Chemotherapy induces damages in chromosomal DNA in cancer cells. PARP serves an important role in maintaining genomic integrity and counteract with chemo-agent. In tumors with IDH mutation, cells are less capable of maintaining DNA repair mechanism, as deficiency in NAD+ metabolism deprives substrates for the BER pathway. Targeting PARP by olaparib significantly potentiates the therapeutic effect of TMZ in IDH mutant cells.
